5-hydroxymethylcytidine 5'-phosphate (cpd34829) in ModelSEED biochemistry

formula C10H14N3O9P, charge -2, mass 351.209; SMILES Nc1nc(=O)n([C@@H]2O[C@H](COP(=O)([O-])[O-])[C@@H](O)[C@H]2O)cc1CO; InChIKey KPUOHXMVCZBWQC-JXOAFFINSA-L

MetaCyc CPD-17143

Formed in:
- H2O + CMP + METHYLENE-THF-GLU-N <=> THF-GLU-N + 5-hydroxymethylcytidine 5'-phosphate (rxn43194, EC 2.1.2.-)
Consumed in:
- H2O + 5-hydroxymethylcytidine 5'-phosphate <=> ribose-5-phosphate + 5-hydroxymethylcytosine (rxn41419, EC 3.2.2.-)